# SCF(COI1) ubiquitin ligase complex, variant CUL2-RBX1A-ASK5
Organism: Arabidopsis thaliana
Complex Portal accession: CPX-1475
Also called: Cullin-Really Interesting New Gene E3 Ligase 1; Cullin-RING E3 ubiquitin ligase 1; SCF-COI1 ubiquitin-ligase complex; CRL1 complex; Cullin-RING Ligase 1 complex; Cullin-RING ubiquitin Ligase 1 complex
Assembly: Heterotetramer

SCF(COI1) is a member of the SCF (Skp1-Cullin-F-box) E3 ubiquitin ligase family, which catalyse the last step of ubiquitination cascade, promoting transfer of ubiquitin from an E2 enzyme to form a covalent bond with a substrate lysine. It perceives jasmonate signal and degrades Jasmonate ZIM Domain (JAZ) proteins, which repress the transcription factor MYC2 (Q39204) that binds to cis-acting elements of jasmonate response genes.

Properties: CUL2 is rigid and elongated and functions as a scaffold in the complex. ASK5 binds to the N-terminal Cullin repeat region 1 of CUL2 (CR1) and acts as an adapter recruiting the F-box protein COI1 which binds jasmonate and the substrate JAZ proteins. RBX1A binds to the C-terminal cullin-homology domain of CUL2 (CH) and recruits the E2 enzyme. N-terminal tri-helical F-box motif of COI1 binds to ASK5 via its C-terminal horseshoe-shaped solenoid domain formed by 18 tandem leucine-rich repeats (LRR). The top surface of the COI1 LRR domain has three long intra-repeat loops (loop-2, loop-12 and loop-14) that are involved in hormone and polypeptide substrate binding. The short Glu200-Val220 sequence of JAZ family protein TIFY10A (Q9LMA8) functions as the JAZ1 degron. Inositol pentakisphosphate functions as a cofactor of COI1 and potentiates jasmonate perception by the complex.

Gene Ontology: jasmonic acid mediated signaling pathway (GO:0009867); response to jasmonic acid (GO:0009753); SCF ubiquitin ligase complex (GO:0019005)

Components:
jasmonates (CHEBI:24937), 1 copy
zinc(2+) (CHEBI:29105), 3 copies
COI1 (Coronatine-insensitive protein 1, UniProt O04197), 1 copy
RBX1A (RING-box protein 1a, UniProt Q940X7), 1 copy
ASK5 (SKP1-like protein 5, UniProt Q9M1X4), 1 copy
CUL2 (Cullin-2, UniProt Q9SRZ0), 1 copy

EC: 2.3.2.27
Evidence: biological system reconstruction evidence based on inference from background scientific knowledge used in manual assertion (ECO:0005547)
References: PMID 20927106, PMID 21554755